# Methionine aminopeptidase 2 (gene METAP2, UniProt P50579, HMDBP08234, locus 12q22); also called Initiation factor 2-associated 67 kDa glycoprotein, MAP 2, MetAP 2, Peptidase M 2, p67, p67eIF2

Organism: Homo sapiens
EC: 3.4.11.18
Location: Cytoplasmic
General function: Involved in aminopeptidase activity
Specific function: Removes the amino-terminal methionine from nascent proteins. The catalytic activity of human METAP2 toward Met-Val peptides is consistently two orders of magnitude higher than that of METAP1, suggesting that it is responsible for processing proteins containing N-terminal Met-Val and Met-Thr sequences in vivo
Domains: Peptidase_M24 (PF00557)

## Associated metabolites
Cobalt; L-Methionine (PMID 16917013, 16789740, 16823043, 17114291, 16540317); 2-Methylpropan-2-ol (PMID 17139284, 17016423); Ovalicin (PMID 17139284, 17016423, 10592235)

## Gene Ontology
Function: aminopeptidase activity; exopeptidase activity; metalloexopeptidase activity; metallopeptidase activity; peptidase activity, acting on l-amino acid peptides; peptidase activity; catalytic activity; hydrolase activity
Process: macromolecule metabolic process; protein metabolic process; proteolysis; metabolic process; cellular process

## References
PMID 14702039, PMID 15489334, PMID 19608861, PMID 18669648, PMID 19413330, PMID 7644482, PMID 7873610, PMID 20521764, PMID 9812898, PMID 14534293, PMID 15012983, PMID 16134930, PMID 16540317, PMID 17350258, PMID 17636946